MNXR134078: reaction in the MetaNetX namespace

Reaction: H(+) (MNXM1) + menadione (MNXM2397) + NADPH (MNXM738702) = menadiol (MNXM3658) + NADP(+) (MNXM5)
Mass and charge balanced.
EC numbers: 1.1.1; 1.1.1.10 (L-xylulose reductase); 1.1.1.153 (sepiapterin reductase (L-erythro-7,8-dihydrobiopterin forming)); 1.1.1.184 (carbonyl reductase (NADPH)); 1.1.1.188 (prostaglandin-F synthase); 1.1.1.213 (3alpha-hydroxysteroid dehydrogenase (Re-specific)); 1.1.1.50 (3alpha-hydroxysteroid 3-dehydrogenase (Si-specific)); 1.5.1.20 (methylenetetrahydrofolate reductase [NAD(P)H]); 1.6.5.12 (demethylphylloquinone reductase); 1.6.5.2 (NAD(P)H dehydrogenase (quinone)); 1.8.1.15 (mycothione reductase); 1.8.1.9 (thioredoxin-disulfide reductase (NADPH))

The same reaction in each source database:
- Rhea 63492: menadione + NADPH + H(+) = menadiol + NADP(+)
- SABIO-RK 9874: H+ + NADPH + Menadione = NADP+ + Menadiol
